Betulinic Acid
Rattus norvegicus, Comparative Toxicogenomics Database, MeSH D000094062

Interactions in context:
- Betulinic Acid inhibits the reaction [Ethanol results in increased expression of ACTA2 protein] (PMID 21172400)
- Betulinic Acid inhibits the reaction [Thioacetamide results in increased expression of ACTA2] (PMID 22285267)
- Betulinic Acid inhibits the reaction [Dimethylnitrosamine results in decreased activity of CAT protein] (PMID 34472159)
- Betulinic Acid inhibits the reaction [Dimethylnitrosamine results in increased expression of IL6 protein] (PMID 34472159)
- Betulinic Acid inhibits the reaction [Ethanol results in increased expression of MMP2 protein] (PMID 21172400)
- Betulinic Acid inhibits the reaction [Ethanol results in increased phosphorylation of NFKBIA protein] (PMID 21172400)
- Betulinic Acid inhibits the reaction [1,2-Dimethylhydrazine results in increased expression of PCNA protein] (PMID 34541749)
- Betulinic Acid inhibits the reaction [1,2-Dimethylhydrazine results in increased expression of PTGS2 protein] (PMID 34541749)
- Betulinic Acid inhibits the reaction [Ethanol results in increased phosphorylation of RELA protein] (PMID 21172400)
- Betulinic Acid inhibits the reaction [Ethanol results in increased phosphorylation of SMAD3 protein] (PMID 21172400)
- Betulinic Acid inhibits the reaction [Ethanol results in increased expression of TGFB1 protein] (PMID 21172400)
- Betulinic Acid inhibits the reaction [Ethanol results in increased expression of TIMP1 protein] (PMID 21172400)
- Betulinic Acid inhibits the reaction [Ethanol results in increased expression of TIMP2 protein] (PMID 21172400)
- Betulinic Acid inhibits the reaction [Dimethylnitrosamine results in increased expression of TNF protein] (PMID 34472159)

Effects on cell and tissue processes:
- Betulinic Acid inhibits the reaction [[Dimethylnitrosamine affects cholesterol metabolic process] which results in increased abundance of Cholesterol], in Liver (PMID 34472159)
- Betulinic Acid inhibits the reaction [Dimethylnitrosamine results in decreased glucuronosyltransferase activity], in Liver (PMID 34472159)
- Betulinic Acid inhibits the reaction [Dimethylnitrosamine results in decreased glucuronosyltransferase activity], in Kidney (PMID 34472159)
- Betulinic Acid inhibits the reaction [[Dimethylnitrosamine affects glutathione metabolic process] which results in decreased abundance of Glutathione], in Liver (PMID 34472159)
- Betulinic Acid inhibits the reaction [[Dimethylnitrosamine affects glutathione metabolic process] which results in decreased abundance of Glutathione], in Kidney (PMID 34472159)
- Betulinic Acid inhibits the reaction [Dimethylnitrosamine results in decreased glutathione peroxidase activity], in Liver (PMID 34472159)
- Betulinic Acid inhibits the reaction [Dimethylnitrosamine results in decreased glutathione peroxidase activity], in Kidney (PMID 34472159)
- Betulinic Acid inhibits the reaction [Dimethylnitrosamine results in decreased glutathione transferase activity], in Liver (PMID 34472159)
- Betulinic Acid inhibits the reaction [Dimethylnitrosamine results in decreased glutathione transferase activity], in Kidney (PMID 34472159)
- Betulinic Acid inhibits the reaction [Dimethylnitrosamine results in increased leukocyte migration involved in inflammatory response], in Liver (PMID 34472159)
- Betulinic Acid inhibits the reaction [[Dimethylnitrosamine affects lipid catabolic process] which results in increased abundance of Malondialdehyde], in Liver (PMID 34472159)
- Betulinic Acid inhibits the reaction [[Dimethylnitrosamine affects lipid catabolic process] which results in increased abundance of Malondialdehyde], in Kidney (PMID 34472159)
- Betulinic Acid inhibits the reaction [Dimethylnitrosamine results in increased necrotic cell death], in Liver (PMID 34472159)
- Betulinic Acid inhibits the reaction [[Dimethylnitrosamine affects phospholipid metabolic process] which results in decreased abundance of Phospholipids], in Liver (PMID 34472159)
- Betulinic Acid inhibits the reaction [[Dimethylnitrosamine affects phospholipid metabolic process] which results in decreased abundance of Phospholipids], in Kidney (PMID 34472159)
- Betulinic Acid inhibits the reaction [Dimethylnitrosamine results in decreased superoxide dismutase activity], in Liver (PMID 34472159)
- Betulinic Acid inhibits the reaction [Dimethylnitrosamine results in decreased superoxide dismutase activity], in Kidney (PMID 34472159)
